Isoprene
KEGG compound C16521
Also called: 2-Methyl-1,3-butadiene

Properties:
* Formula: C5H8
* Exact mass: 68.0626
* Mol weight: 68.12

Reactions:
* Dimethylallyl diphosphate <=> Isoprene + Diphosphate (R08199, EC 4.2.3.27)

Pathways:
* Terpenoid backbone biosynthesis (map00900)
* Biosynthesis of terpenoids and steroids (map01062)
* Biosynthesis of secondary metabolites (map01110)

Classification:
* Phytochemical compounds > Terpenoids > Hemiterpenoids (C5)

Cross-references:
* CAS: 78-79-5
* PubChem: 51090850
* ChEBI: 35194
* KNApSAcK: C00046784
* PDB-CCD: 61G[PDBj]
* J-GLOBAL: J1.958E
